Caption: Midsagittal diagram of the mammalian (laboratory rat) brain showing brain circuitry involved in mediating drug-induced reward, drug-seeking behavior, drug-taking behavior, drug craving, and relapse to drug-seeking behavior. Sites at which various addictive drugs act to enhance brain reward substrates are indicated. The principal circuit mediating drug-induced reward is the dopamine (DA) circuit originating in the ventral tegmental area (VTA) and projecting to the nucleus accumbens (Acb). The principal circuit mediating drug-induced stimulus-response and stimulus-reward learning involves the VTA, Acb, prefrontal cortex (FCX), and amygdala (AMYG). The principal circuit mediating drug-triggered relapse to drug-seeking behavior involves the Acb. Two principal circuits mediate stress-triggered relapse to drug-seeking behavior: one involving the lateral tegmental noradrenergic cell groups (LAT-TEG) and their projections to the hypothalamus (HYPOTHAL), bed nucleus of the stria terminalis (BNST), Acb, and AMYG and one involving corticotropin-releasing factor (CRF) cell groups in the AMYG and their projections to the BNST. The principal circuitry mediating cue-triggered relapse to drug-seeking behavior involves glutamatergic cell groups in the AMYG and hippocampus (HIPP) and their projections to the VTA-Acb DA pathway. 5HT—5-hydroxytryptamine (serotonin); ABN—anterior bed nuclei of the medial forebrain bundle; BSR—electrical brain-stimulation reward; DYN—dynorphin; END—endorphin; ENK—enkephalin; GABA—γ-aminobutyric acid; GLU—glutamate; LC—locus coeruleus; NE—norepinephrine (noradrenaline); OFT—olfactory tubercle; OPIOID—endogenous opioid; PAG—periaqueductal gray matter; Raphé—Raphé nuclei of the brain stem; RETIC—reticular formation of the brain stem; VP—ventral pallidum.
Paper: Use of Animal Models to Develop Antiaddiction Medications. Eliot L. Gardner. Curr Psychiatry Rep. ;10(5):377-384. PMC2635567, F1
Pathway figure: Midsagittal diagram of the mammalian (laboratory rat) brain showing brain circuitry involved in mediating drug-induced reward, drug-seeking behavior, drug-taking behavior, drug craving, and relapse to drug-seeking behavior
